3-hydroxy-4-pentenoic acid
Rattus norvegicus, Comparative Toxicogenomics Database, MeSH C080194

Interactions in context:
- 3-hydroxy-4-pentenoic acid promotes the reaction [ganglioside, GD3 results in increased cleavage of and results in increased activity of CASP3 protein] (PMID 10783138)

Effects on cell and tissue processes:
- 3-hydroxy-4-pentenoic acid promotes the reaction [tert-Butylhydroperoxide results in increased cell death], in Hepatocytes, Cells, Cultured (PMID 8448354)
